Pathway figure: The role of NAD+ in the macrophage metabolic switch
Paper: Redox regulation in metabolic programming and inflammation. Helen R. Griffiths, et al. Redox Biol. 2017 Aug;12:50-57. PMC5312548, F9
Candidate Homo sapiens genes, from OCR of the figure and alias matching: HIF1A, NAMPT, SIRT1

Caption: The role of NAD+ in the macrophage metabolic switch. Inflammatory stimuli increase HIF1α expression which, together with NAMPT, promotes the regeneration of NAD+ from the nicotinamide salvage pathway. NAD+ is an essential rate limiting substrate for SIRT1 activity. In the presence of active SIRT1, inflammation and glycolytic metabolism is inhibited but mitochondrial biogenesis and fatty acid oxidation are promoted.
